Reaction: Na(+) [side 1] + glutamate [side 1] = Na(+) [side 2] + glutamate [side 2]
Mass and charge balanced. Transport between compartments.
Compounds:
- Na(+) (MNXM27; chebi:29101), Na, charge 1, SMILES [Na+]
- glutamate (MNXM741172; chebi:14321), C5H8NO4, charge -1, SMILES [NH3+]C(CCC(=O)[O-])C(=O)[O-]

The same reaction in each source database:
- MetaCyc: D-or-L-glutamate [outside] + Na+ [outside] => D-or-L-glutamate [inside] + Na+ [inside]

Names: glutamate:Na+ symport

Source identifiers: MetaCyc TRANS-RXN2DNV-145
MetaNetX MNXR200741
